LMNA: innate immunity interactions
Curated in InnateDB. Organism: Homo sapiens.

CDK2 physically associates with LMNA (physical association). coimmunoprecipitation, embryonic stem cell line, PMID 21319273